An enzyme

Reaction:
- reduced coenzyme F420 + methanophenazine = oxidized coenzyme F420 + dihydromethanophenazine

Reactions in KEGG:
- Reduced coenzyme F420 + Methanophenazine <=> Coenzyme F420 + Dihydromethanophenazine (R11874)

Substrates:
- reduced coenzyme F420; methanophenazine

Products:
- oxidized coenzyme F420; dihydromethanophenazine

The enzyme described above: coenzyme F420:methanophenazine dehydrogenase
EC 1.5.98.3
Class: Oxidoreductases > Acting on the CH-NH group of donors > With other, known, physiological acceptors
Systematic name: reduced coenzyme F420:methanophenazine oxidoreductase
Also called: F420H2 dehydrogenase; fpoBCDIF (gene names)

Comment:
- The enzyme, found in some methanogenic archaea, is responsible for the reoxidation of coenzyme F420, which is reduced during methanogenesis, and for the reduction of methanophenazine to dihydromethanophenazine, which is required by EC 1.8.98.1, dihydromethanophenazine:CoB-CoM heterodisulfide reductase. The enzyme is membrane-bound, and is coupled to proton translocation across the cytoplasmic membrane, generating a proton motive force that is used for ATP generation.

Orthologs:
- F420H2 dehydrogenase subunit J (fpoJ, K22165)
- F420H2 dehydrogenase subunit L (fpoL, K22167)
- F420H2 dehydrogenase subunit I (fpoI, K22164)
- F420H2 dehydrogenase subunit D (fpoD, K22161)
- F420H2 dehydrogenase subunit F (fpoF, K22162)
- F420H2 dehydrogenase subunit H (fpoH, K22163)
- F420H2 dehydrogenase subunit M (fpoM, K22168)
- F420H2 dehydrogenase subunit K (fpoK, K22166)
- F420H2 dehydrogenase subunit O (fpoO, K22170)
- F420H2 dehydrogenase subunit C (fpoC, K22160)
- F420H2 dehydrogenase subunit B (fpoB, K22159)
- F420H2 dehydrogenase subunit A (fpoA, K22158)
- F420H2 dehydrogenase subunit N (fpoN, K22169)

History:
- EC 1.5.98.3 created 2017

References:
- Brodersen J et al. Membrane-bound F420H2-dependent heterodisulfide reduction in methanococcus voltae Arch Microbiol 171:115-21 (1999) PMID:9914308
- Baumer S et al. The F420H2 dehydrogenase from Methanosarcina mazei is a Redox-driven proton pump closely related to NADH dehydrogenases. J Biol Chem 275:17968-73 (2000) PMID:10751389
- Deppenmeier U. The membrane-bound electron transport system of Methanosarcina species. J Bioenerg Biomembr 36:55-64 (2004) PMID:15168610
- Abken H J and Deppenmeier U. Purification and properties of an F420H2 dehydrogenase from Methanosarcina mazei Go1. FEMS Microbiol Lett 154:231-237 (2006)
